Pathway: L-tryptophan biosynthesis
Organism: Alkaliphilus metalliredigens (strain QYMF)

Class: Amino-acid biosynthesis

Sub-pathway: L-tryptophan from chorismate
Step 2 of 5: Anthranilate phosphoribosyltransferase, gene trpD (Amet_1079), UniProt A6TM73, EC 2.4.2.18
  N-(5-phospho-beta-D-ribosyl)anthranilate + diphosphate = 5-phospho-alpha-D-ribose 1-diphosphate + anthranilate [RHEA:11768]
  Cofactors: Mg(2+)
  Function: Catalyzes the transfer of the phosphoribosyl group of 5-phosphorylribose-1-pyrophosphate (PRPP) to anthranilate to yield N-(5'-phosphoribosyl)-anthranilate (PRA).
  Evidence for the pathway: by sequence model
Step 4 of 5: Indole-3-glycerol phosphate synthase, gene trpC (Amet_1080), UniProt A6TM74, EC 4.1.1.48
  1-(2-carboxyphenylamino)-1-deoxy-D-ribulose 5-phosphate + H(+) = (1S,2R)-1-C-(indol-3-yl)glycerol 3-phosphate + CO2 + H2O [RHEA:23476]
  Evidence for the pathway: by sequence model
Step 5 of 5: Tryptophan synthase alpha chain, gene trpA (Amet_1083), UniProt A6TM77, EC 4.2.1.20
  (1S,2R)-1-C-(indol-3-yl)glycerol 3-phosphate + L-serine = D-glyceraldehyde 3-phosphate + L-tryptophan + H2O [RHEA:10532]
  Evidence for the pathway: by sequence model
Step 5 of 5: Tryptophan synthase beta chain, gene trpB (Amet_1082), UniProt A6TM76, EC 4.2.1.20
  (1S,2R)-1-C-(indol-3-yl)glycerol 3-phosphate + L-serine = D-glyceraldehyde 3-phosphate + L-tryptophan + H2O [RHEA:10532]
  Cofactors: pyridoxal 5'-phosphate
  Evidence for the pathway: by sequence model
